L-homocysteine biosynthesis in Delftia acidovorans (strain DSM 14801 / SPH-1)

Class: Amino-acid biosynthesis

Sub-pathway: L-homocysteine from S-adenosyl-L-homocysteine
Step 1 of 1: Adenosylhomocysteinase, gene ahcY (Daci_5919), UniProt A9C184, EC 3.13.2.1
  S-adenosyl-L-homocysteine + H2O = L-homocysteine + adenosine [RHEA:21708]
  Cofactors: NAD(+)
  Location: Cytoplasm
  Evidence for the pathway: by sequence model
